MNXR95660: 2-oxoglutarate transport to chloroplast by sodium-ion symport

Reaction: 2-oxoglutarate (MNXM1368744) [side 1] + Na(+) (MNXM27) [side 1] = 2-oxoglutarate (MNXM1368744) [side 2] + Na(+) (MNXM27) [side 2]
Mass and charge balanced. Transport between compartments.
Compounds:
- 2-oxoglutarate (MNXM1368744; chebi:16810), C5H4O5, charge -2, SMILES O=C([O-])CCC(=O)C(=O)[O-]
- Na(+) (MNXM27; chebi:29101), Na, charge 1, SMILES [Na+]
EC numbers: 2.A.29.16.1; 2.A.29.2.4

The same reaction in each source database:
- BiGG AKG_na_th (2-oxoglutarate transport to chloroplast by sodium-ion symport): 2-Oxoglutarate [chloroplast] + Sodium [chloroplast] = 2-Oxoglutarate [cytosol] + Sodium [cytosol]
- BiGG AKG_na_tm (2-oxoglutarate transport to mitochondriat by sodium-ion symport): 2-Oxoglutarate [mitochondrion] + Sodium [mitochondrion] = 2-Oxoglutarate [cytosol] + Sodium [cytosol]
- BiGG r0879 (TCDB:2.A.29.2.4 TCDB:2.A.29.16.1): 2-Oxoglutarate [cytosol] + Sodium [cytosol] = 2-Oxoglutarate [extracellular] + Sodium [extracellular]
- ModelSEED rxn34192 (2-oxoglutarate transport to chloroplast by sodium-ion symport; 2-oxoglutarate transport by sodium-ion symport; 2-oxoglutarate transportby sodium-ion symport; R_AKG(na)th): 2-Oxoglutarate [inside] + Na+ [inside] = 2-Oxoglutarate [outside] + Na+ [outside]
- ModelSEED rxn34193 (2-oxoglutarate transport to mitochondriat by sodium-ion symport; 2-oxoglutarate transport by sodium-ion symport; 2-oxoglutarate transportby sodium-ion symport; R_AKG(na)tm): 2-Oxoglutarate [inside] + Na+ [inside] = 2-Oxoglutarate [outside] + Na+ [outside]
- VMH r0879: Sodium [extracellular] + 2-Oxoglutarate [extracellular] => 2-Oxoglutarate [cytosol] + Sodium [cytosol]
